# compound 1 [PMID: 31477924]
Type: synthetic organic

Targets:
1. discoidin domain receptor tyrosine kinase 1 [DDR1] (inhibitor, inhibition; pIC50 8.0; human; PMID 31477924)
2. discoidin domain receptor tyrosine kinase 2 [DDR2] (inhibitor, inhibition; pIC50 6.6; human; PMID 31477924)